Organism: Homo sapiens
Source: CollecTRI2
Regulator class: DNA-binding transcription factor
Content: signed links from curated resources and from text mining of abstracts (ExTRI2); counts in brackets are statements of an increase or a decrease

Activated targets (8):
- ADAMTS2 (ADAM metallopeptidase with thrombospondin type 1 motif 2): ExTRI2; PMID 36124393
- COX4I1 (cytochrome c oxidase subunit 4I1): ExTRI2; PMID 22912368
- COX8C (cytochrome c oxidase subunit 8C): ExTRI2; PMID 22912368
- IGF2 (insulin like growth factor 2): ExTRI2; PMID 26299309
- MIR152 (microRNA 152): ExTRI2; PMID 34663310
- PPARGC1A (PPARG coactivator 1 alpha): ExTRI2; PMID 22912368
- PRDM16 (PR/SET domain 16): ExTRI2; PMID 22912368, 31352005
- UCP1 (uncoupling protein 1): ExTRI2; PMID 22912368

Repressed targets (6):
- BCL2 (BCL2 apoptosis regulator): ExTRI2; PMID 26216026
- BAX (BCL2 associated X, apoptosis regulator): ExTRI2; PMID 26216026
- TNFSF11 (TNF superfamily member 11): ExTRI2; PMID 37125501
- BCL2L1 (BCL2 like 1): ExTRI2; PMID 26216026
- KIF2C (kinesin family member 2C): ExTRI2; PMID 37139873
- PKM (pyruvate kinase M1/2): ExTRI2; PMID 34663310

Targets with no sign in the literature, given a positive sign by the database's default rules (9):
- ADIPOQ (adiponectin, C1Q and collagen domain containing): ExTRI2; PMID 34340684
- TBX1 (T-box transcription factor 1): ExTRI2; PMID 36547252
- PPARA (peroxisome proliferator activated receptor alpha): ExTRI2; PMID 34340684
- WNT16 (Wnt family member 16): ExTRI2; PMID 33058301
- TBX2 (T-box transcription factor 2): ExTRI2; PMID 36547252
- TBX3 (T-box transcription factor 3): ExTRI2; PMID 36547252
- PPARG (peroxisome proliferator activated receptor gamma): ExTRI2; PMID 34340684
- KLF15 (KLF transcription factor 15): ExTRI2; PMID 34340684
- TBX18 (T-box transcription factor 18): ExTRI2; PMID 36547252

Regulator: TBX15 (T-box transcription factor 15)
